IBA metabolism pathway in the peroxisome.An uncharacterized acyl-activating enzyme (AAE) activates IBA by the addition of a CoA moiety
Peroxisome Biogenesis and Function. Navneet Kaur, et al. Arabidopsis Book. 2009;7:e0123. PMC3243405, F6

IBA metabolism pathway in the peroxisome.An uncharacterized acyl-activating enzyme (AAE) activates IBA by the addition of a CoA moiety. The IBA-CoA derivative goes through a single β-oxidation cycle, resulting in its sequential oxidation, hydration, oxidation, and thiolysis to yield IAA-CoA and an acetyl-CoA. The putative enzymes involved in each of these catalytic steps are indicated. The IAA-CoA thus generated is hydrolysed by the activity of an unknown thioesterase to release the active auxin IAA. The conversion of 2,4-DB to 2,4-D most likely follows the same cascade of enzymatic reactions differing only in the initial step, where AAE18 probably catalyzes the activation of 2,4-DB. For further details see text in .

Possible Homo sapiens genes, matched automatically to the figure's text: CRYBG1, MFAP1
